Ortholog: MFS transporter, OPA family, phosphoglycerate transporter protein
KEGG ortholog K11382
Symbol: pgtP

Pathways
  Two-component system (map02020)

Functional classification
  KEGG Orthology (KO) > Brite Hierarchies > Protein families: signaling and cellular processes > Transporters
  Transporters > Major facilitator superfamily (MFS) > Phosphate and organophosphate transporters > Organophosphate:Pi antiporter (OPA) family

Cross-references
  COG: COG2271
  TC: 2.A.1.4.2

References
  Niu S et al. Salmonella typhimurium pgtB mutants conferring constitutive expression of phosphoglycerate transporter pgtP independent of pgtC. J Bacteriol 177:4297-302 (1995) PMID:7635815
